Pathway figure: Schematic graphic of the mechanism underlying chondrogenesis driven by PC nanofiber membranes
Paper: Mechanically cartilage-mimicking poly(PCL-PTHF urethane)/collagen nanofibers induce chondrogenesis by blocking NF–kappa B signaling pathway. Tongmeng Jiang, et al. Biomaterials. 2018 Sep;178:281-292. PMC6301151, F8
Candidate Homo sapiens genes, from OCR of the figure and alias matching: PC, MSC, TNF, LTB, MMP13, TRAF1, VCAM1, COL2A1, SOX9, ACAN

Caption: The schematic graphic of the mechanism underlying chondrogenesis driven by PC nanofiber membranes. PC induced chondrogenic differentiation through several possible pathways, including cytokine-cytokine receptor interaction (dominant), Toll-like receptor, TNF, Jak-STAT, Fc gamma R-mediated phagocytosis signaling and phagosome. Particularly, inhibition of the NF–kappa B signaling pathway to suppress inflammation is specific for PC induced chondrogenesis.
